OptFlux repository model iTO977: Valine, Leucine, and Isoleucine Metabolism
Organism: Saccharomyces cerevisiae S288C
1 reaction and 1 gene.

1. 2-isopropylmalate synthase (r807)
   3-methyl-2-oxobutanoate_C5H8O3 + acetyl-CoA_C23H38N7O17P3S => 3-Carboxy-3-hydroxy-4-methylpentanoate_C7H12O5 + coenzyme A_C21H36N7O16P3S  (cytoplasm)
   Genes: LEU9 [YOR108W]